Organism: Homo sapiens

Receptors in cell-cell communication lists:
- EGFR (Epidermal growth factor receptor): listed by Cellinker (via LIANA), NicheNet v2
- CD6 (T-cell differentiation antigen CD6): listed by ConnectomeDB2025; PMID 28760953, 39455095

Ligand: CDCP1
Protein name: CUB domain-containing protein 1